Notch1 signaling-enhanced apoptosis induction by TRAIL in HCC cells
Notch1 Signaling Sensitizes Tumor Necrosis Factor-related Apoptosis-inducing Ligand-induced Apoptosis in Human Hepatocellular Carcinoma Cells by Inhibiting Akt/Hdm2-mediated p53 Degradation and Up-regulating p53-dependent DR5 Expression. Chunmei Wang, et al. J Biol Chem. 2009 Jun 12;284(24):16183-16190. PMC2713568, F7

A model for Notch1 signaling-enhanced apoptosis induction by TRAIL in HCC cells. The model depicts the involvement of Notch1 signaling in extrinsic and intrinsic apoptotic pathway. Notch1 activation suppressed the Akt/Hdm2 pathway, leading to up-regulation of p53 via suppression of p53 proteasome degradation and p53-dependent up-regulation of DR5, resulting in cellular apoptosis.

Automatic matches of the figure's words to Homo sapiens gene names (unchecked): TNFSF10, PSMB6, YY1, DLL1, NOTCH1, TNFRSF10B, AKT1, AKT2, AKT3, CASP1, CASP2, CASP4, CASP5, CASP6, CASP8, CASP9, CASP10, CASP12, CASP14, CASP3, CASP7, TP53, TP63, TP73, MDM2
